# (Gal)1 (*)2
KEGG glycan G10534

Properties:
Composition: (Gal)1 (*)2

Comment:
Same as: C05796

Cross-references:
GlyTouCan: G55760XM
